A mathematical model

Component equations
  values: A_1 = 0, n_2 = 0, alpha_1 = 14.6 per um, alpha_2 = 14.6 per um, beta_1 = 1, beta_2 = 0.0012, lambda = 30 per um, V_max = 0.0043 um per millisec, Ca_m = 0.045, t_d = 170 millisecond, a_c = 0.00024 per millisec2, b_c = 0.0005 per millisec2, C_1 = 0.029 per millisec, C_20 = 0.2 per millisec, q_k = 4, a = 0.25, m_0 = 0.87, g_1 = 0.4 per um, g_2 = 0.6, pi_min = 0.05, S_0 = 0.77 um, q_1 = 0.017 per millisec, q_2 = 0.26 per millisec, q_3 = 0.03 per millisec, TnC = 1
  V_1 = 0.1 * V_max
  Ca = {Ca_m * (1 - exp((-a_c) * time^2))^2 if time <= t_d; otherwise Ca_m * ((1 - exp((-a_c) * time^2)) * exp((-b_c) * (time - t_d)^2))^2}
  C_2 = C_20 * pi_n * phi_A_1
  pi_n = {pi_min if 0.75 <= n and n <= 1; pi_min^(2 * n - 0.5) if 0.25 <= n and n < 0.75; otherwise 1}
  phi_A_1 = exp((-q_k) * A_1)
  S = 0.5 * l_1 + S_0
  A = A_1 * S / 1
  d(A_1)/dtime = C_1 * Ca * (TnC - A_1) - C_20 * pi_n * phi_A_1 * A_1
  n = n_1 * n_2
  n_1 = {0 if g_1 * l_1 + g_2 < 0; g_1 * l_1 + g_2 if 0 <= g_1 * l_1 + g_2 and g_1 * l_1 + g_2 <= 1; otherwise 1}
  d(n_2)/dtime = q_V * (m_0 * G_V - n_2)
  q_V = {q_1 - q_2 * V / V_max if V <= 0; otherwise q_3}
  G_V = 1 + 0.6 * V / V_max
  V = -dl_1_dt
  F_V = a * (1 + V / V_max) / (a - V / V_max)
  p_V = F_V / G_V
  P_CE = lambda * S * A_1 * n * p_V
  P_PE = beta_2 * (exp(alpha_2 * l_2) - 1)
  P_SE = beta_1 * (exp(alpha_1 * (l_2 - l_1)) - 1)
Component user_defined
  dl_1_dt = 0
  l_1 = {0 if 200 <= time and time <= 201; otherwise 0}
  l_2 = l_1 + 1.87

This is Cooperative Effects Due to Calcium Binding by Troponin and Their Consequences for Contraction and Relaxation of Cardiac Muscle Under Various Conditions of Mechanical Loading (CellML model, repository ModelEngineering/ExplorerSB).

Publication: PMID 1934350

This model runs in PCEnv and COR, but does not recreate the published results. The units are continuous throughout. The equations for F_PE and F_SE are wrong, but the F_CE equation and all related equations (the bulk of the model) look good.
Abstract: A mathematical model for the regulation of mechanical activity in cardiac muscle has been developed based on a three-element rheological model of this muscle. The contractile element has been modeled taking into account the results of extensive mechanical tests that involved the recording of length-force and force-velocity relations and muscle responses to short-time deformations during various phases of the contraction-relaxation cycle. The best agreement between the experimental and the mathematical modeling results was obtained when a postulate stating two types of cooperativity to regulate the calcium binding by troponin was introduced into the model. Cooperativity of the first type is due to the dependence of the affinity of troponin C for Ca2+ on the concentration of myosin crossbridges in the vicinity of a given troponin C. Cooperativity of the second type assumes an increase in the affinity of a given troponin C for Ca2+ when the latter is bound by molecules neighboring troponin.
model diagram Schematic diagram of the Izakov et al model - a classic rheological scheme of the heart muscle including contractile element CE and two passive elastic elements PE (parallel one) and SE (series one). The effects of calcium and troponin (Tn) in facilitating actin-myosin binding is also highlighted.
The complete original paper reference is cited below:
Cooperative Effects Due to Calcium Binding by Troponin and Their Consequences for Contraction and Relaxation of Cardiac Muscle Under Various Conditions of Mechanical Loading, Valery Ya. Izakov, Leonid B. Katsnelson, Felix A. Blyakhman, Vladamir S. Markhasin, Tatyana F. Shklyar, 1991, Circulation Research , 69, 1171-1184. (PDF versions of the article are available on the American Heart Association website.) PubMed ID: 1934350